A human gene variant entry

Variations
* mutations; OmimVar: 604404

Networks
* IgSF CAM signaling (nt06546)

Diseases
* Omodysplasia (H02154)

The variant described above: GPC6 mutation
KEGG variant 10082v1, Homo sapiens
Type: Loss of function
Gene: GPC6  glypican-6 precursor

References
* Campos-Xavier AB et al. Mutations in the heparan-sulfate proteoglycan glypican 6 (GPC6) impair endochondral ossification and cause recessive omodysplasia. Am J Hum Genet 84:760-70 (2009) PMID:19481194
